Pathway figure: Tumor progression by E3 ligases and DUBs
Paper: Ubiquitin–proteasome system (UPS) as a target for anticancer treatment. Jinyoung Park, et al. Arch Pharm Res. 2020 Nov 9 :1-18. PMC7651821, F2
Possible Homo sapiens genes, matched automatically to the figure's text: MDM2, MDM4, FASN, CCND1, CDH1, BRAF, APC, SKP2, PTEN, DNMT1, CDC20, USP7, PHF8, TRAF2, TRAF6, CYLD, MTOR, FBXW7, RBX1, SKP1, CUL1, AR, USP14, FOXO1, SMAD7, COPS5, E2F1, ERBB2

Caption: Regulation of tumor progression by E3 ligases and DUBs. a Many E3 ligases and b DUBs are involved in cancer progression, and they have several substrates that participate in various biological signaling pathway. For example, USP7 stabilizes MDM2 and DNMT1, resulting in inhibiting cell apoptosis. Also, USP7 regulates PTEN localization and eventually inducing tumorigenesis. Some E3 ligases or DUBs can act as both oncogenic protein and tumor suppressor, depending on the target and type of cancer
